NOD-like receptor signaling beyond the inflammasome
NOD-like receptor signaling beyond the inflammasome. Patrick J. Shaw, et al. Eur J Immunol. ;40(3):624-627. PMC3001129, F2

NOD1 and NOD2 recognize peptidoglycan fragments released either during bacterial division within the cytosol or by the lysosome during the degradation of phagocytosed bacteria. Activation of either NOD1 or NOD2 leads to the recruitment and activation of RIP2, which results in MAPK pathway and NF-κB activation. NLRP12 acts to silence MAPK and NF-κB activation. These pathways are also activated by the recognition of bacterial components by TLRs. NLRP12 inhibits the phosphorylation of interleukin-1 receptor-associated kinase 1 (IRAK-1), therefore blocking MAPK and NF-κB activation. CIITA is a transcriptional factor induced by IFNγ signaling pathways. CIITA binds to the enhanceosome and is the master regulator of MHC II expression. NLRX1 function and localization is controversial and there are two potential mechanisms of action, which are not mutually exclusive. The first proposes that NLRX1 is imported into the mitochondrial matrix by TOM/TIM. Once in the matrix, the mitochondrial leader sequence is cleaved from the N-terminal sequence and NLRX1 interacts with the core II protein (UQRC2) of complex III of the mitochondrial respiratory chain. This interaction results in the production of ROS, which activate JNK and NF-kB signaling pathways. The second proposes that NLRX1 is localized to the mitochondrial outer membrane, where it interacts with MAVS. This interaction prevents MAVS from interacting with RIG-I when it senses viral RNA. The resulting effect is the inhibition of immune responses induced by viral RNA recognition.

Possible Homo sapiens genes, matched automatically to the figure's text: MYD88, NLRX1, RIGI, IRAK1, NOD2, NOD1, NLRP12, IFNG
